# Esflurbiprofen (JAN/USAN)
KEGG drug D10254

[Properties]
  Formula: C15H13FO2
  Exact mass: 244.0900
  Mol weight: 244.26

[Efficacy]
  Analgesic, Anti-inflammatory, COX inhibitor

[Targets]
  PTGS1 (COX1)
  PTGS2 (COX2)

[Pathways of the targets]
  Arachidonic acid metabolism (hsa00590)

[Metabolism]
  Enzyme: CYP2C9

[Class]
  Anti-inflammatory
  DG01504  Nonsteroidal anti-inflammatory drug (NSAID)
  DG01908  Anti-inflammatory drug, propionic acid derivative
  Metabolizing enzyme substrate
  DG01642  CYP2C9 substrate

[Classification]
  Anatomical Therapeutic Chemical (ATC) classification > M MUSCULO-SKELETAL SYSTEM > M01 ANTIINFLAMMATORY AND ANTIRHEUMATIC PRODUCTS > M01A ANTIINFLAMMATORY AND ANTIRHEUMATIC PRODUCTS, NON-STEROIDS > M01AE Propionic acid derivatives > M01AE09 Flurbiprofen
  Anatomical Therapeutic Chemical (ATC) classification > M MUSCULO-SKELETAL SYSTEM > M02 TOPICAL PRODUCTS FOR JOINT AND MUSCULAR PAIN > M02A TOPICAL PRODUCTS FOR JOINT AND MUSCULAR PAIN > M02AA Antiinflammatory preparations, non-steroids for topical use > M02AA19 Flurbiprofen
  Anatomical Therapeutic Chemical (ATC) classification > M MUSCULO-SKELETAL SYSTEM > M02 TOPICAL PRODUCTS FOR JOINT AND MUSCULAR PAIN > M02A TOPICAL PRODUCTS FOR JOINT AND MUSCULAR PAIN > M02AA Antiinflammatory preparations, non-steroids for topical use > M02AA29 Esflurbiprofen
  Anatomical Therapeutic Chemical (ATC) classification > R RESPIRATORY SYSTEM > R02 THROAT PREPARATIONS > R02A THROAT PREPARATIONS > R02AX Other throat preparations > R02AX01 Flurbiprofen
  Anatomical Therapeutic Chemical (ATC) classification > S SENSORY ORGANS > S01 OPHTHALMOLOGICALS > S01B ANTIINFLAMMATORY AGENTS > S01BC Antiinflammatory agents, non-steroids > S01BC04 Flurbiprofen
  Drug groups > Anti-inflammatory > DG01504  Nonsteroidal anti-inflammatory drug (NSAID) > DG01908  Anti-inflammatory drug, propionic acid derivative > DG00755  Flurbiprofen
  Drug groups > Metabolizing enzyme substrate > DG01642  CYP2C9 substrate > DG00755  Flurbiprofen
  Target-based classification of drugs > Enzymes > Oxidoreductases (EC1) > Prostaglandin synthase > PTGS1 (COX1)
  Target-based classification of drugs > Enzymes > Oxidoreductases (EC1) > Prostaglandin synthase > PTGS2 (COX2)
  Drug metabolizing enzymes and transporters [br08309.html] > Drug metabolizing enzymes

[Comment]
  ATC code: M01AE09 M02AA19 M02AA29 R02AX01 S01BC04
  Chemical structure group: DG00755
  Product (DG00755): D00330<JP/US> D01475<JP> D02290<US>
  Product (mixture): D10746<JP>

[Cross-references]
  CAS: 51543-39-6
  PubChem: 163312285
  PDB-CCD: FLP[PDBj]
